CLPP (ClpP caseinolytic peptidase, ATP-dependent, proteolytic subunit homolog (E. coli))
Signalling relations curated in SPIKE. Organism: Homo sapiens.

- Interacts with: HLA-B (Y2H) [PMID 17145710]; CSH1 (Y2H) [PMID 17145710]; RAB5IF (Y2H) [PMID 17145710]